TTBK1 (Homo sapiens): relations recorded in HumanCyc
The pairs below are inferred automatically from reactions and complexes. Any citations are for those, not for the pair itself.

TTBK1 catalyses a step that follows the step catalysed by OGA [PMID 11788610].